# MAJIN+TERB1+TERB2
Organism: Homo sapiens
Identifier: complex of Q3KP22_Q8NA31_Q8NHR7

Regulation collected from pathway and interaction resources:
- KASH5+SPAG4+SUN1+SUN2+SUN3+SUN5+SYNE1+SYNE2+SYNE3+SYNE4 complex activates MAJIN+TERB1+TERB2 [SIGNOR; PMID 30718482]

Intercellular roles and location: intracellular